C8x-C8y:*-X:C8y+C8y-C8y+C8y
KEGG reaction class RC01363 (atom-type changes at the reaction centre, the different atoms and the matched atoms)

Substrate-product pairs:
- Tetrachlorohydroquinone / 2,3,6-Trichlorohydroquinone
- 2,6-Dichlorohydroquinone / 2,3,6-Trichlorohydroquinone
- Proansamitocin / 19-Chloroproansamitocin
- 3-Amino-4,7-dihydroxycoumarin / 3-Amino-4,7-dihydroxy-8-chlorocoumarin
- 2-Methoxyorsellinate-[acp] / 5-Iodo-2-methoxyorsellinate-[acp]
- 4,5-Dibromo-1H-pyrrole-2-carbonyl-[peptidyl-carrier protein] / 3,4,5-Tribromo-1H-pyrrole-2-carbonyl-[peptidyl-carrier protein]

Reactions:
- Tetrachlorohydroquinone + 2 Glutathione <=> 2,3,6-Trichlorohydroquinone + Glutathione disulfide + Hydrochloric acid (R05402)
- 2,3,6-Trichlorohydroquinone + 2 Glutathione <=> 2,6-Dichlorohydroquinone + Glutathione disulfide + Hydrochloric acid (R05403)
- 3-Amino-4,7-dihydroxycoumarin <=> 3-Amino-4,7-dihydroxy-8-chlorocoumarin (R06766)
- Proansamitocin <=> 19-Chloroproansamitocin (R09851)
- 2-Methoxyorsellinate-[acp] + Iodide <=> 5-Iodo-2-methoxyorsellinate-[acp] (R11414)
- 4,5-Dibromo-1H-pyrrole-2-carbonyl-[peptidyl-carrier protein] + FADH2 + Bromide + Oxygen <=> 3,4,5-Tribromo-1H-pyrrole-2-carbonyl-[peptidyl-carrier protein] + FAD + 2 H2O (R12029)

Pathways:
- Chlorocyclohexane and chlorobenzene degradation (rn00361)
- Novobiocin biosynthesis (rn00401)
- Biosynthesis of ansamycins (rn01051)
- Biosynthesis of enediyne antibiotics (rn01059)
- Metabolic pathways (rn01100)
- Biosynthesis of secondary metabolites (rn01110)
- Microbial metabolism in diverse environments (rn01120)

Orthologs:
- clorobiocin biosynthesis protein Clo-hal (K12714)
- tetrachlorohydroquinone reductive dehalogenase [EC:1.21.4.5] (K15241)
- FADH2-dependent halogenase (K16033)
- flavin-dependent halogenase (K21256)
